MNXR206192: reaction in the MetaNetX namespace

Reaction: 3'-phosphoadenylyl sulfate + Reduced thioredoxin + H2O = Oxidized thioredoxin + sulfite + AMP + phosphate
Not balanced or not checked.
Compounds:
- 3'-phosphoadenylyl sulfate (MNXM1104555; chebi:58339), C10H11N5O13P2S, charge -4, SMILES NC1=NC=NC2=C1N=CN2[C@@H]1O[C@H](COP(=O)([O-])OS(=O)(=O)[O-])[C@@H](OP(=O)([O-])[O-])[C@H]1O
- Reduced thioredoxin (MNXM1564115; vmhM:trdrd), C10H14N4O4S2*4, charge 0, SMILES [*]N[C@@H](CS)C(=O)N[C@@H]([*])C(=O)N[C@@H]([*])C(=O)N[C@@H](CS)C([*])=O
- H2O (WATER; mnx:WATER), H2O, charge 0, SMILES [H]O[H]
- Oxidized thioredoxin (MNXM1564114; vmhM:trdox), C6H8N2O2S2*4, charge 0, SMILES [*]N[C@@H](CSSC[C@H](N[*])C([*])=O)C([*])=O
- sulfite (MNXM726339; chebi:17359), O3S, charge -2, SMILES O=S([O-])[O-]
- AMP (MNXM728294; chebi:456215), C10H12N5O7P, charge -2, SMILES NC1=NC=NC2=C1N=CN2[C@@H]1O[C@H](COP(=O)([O-])[O-])[C@@H](O)[C@H]1O
- phosphate (MNXM9; chebi:43474), HO4P, charge -2, SMILES [H]OP(=O)([O-])[O-]

The same reaction in each source database:
- VMH PAAMOR: Water + Phosphoadenosine phosphosulfate + Reduced thioredoxin => 2 h + hydrogenphosphate + AMP + Oxidized thioredoxin + Sulfite
